Reaction: 1,2-diacyl-3-O-(beta-D-glucopyranosyl-(1->6)-O-beta-D-glucopyranosyl)-sn-glycerol [side 1] + 20 L-1-phosphatidyl-sn-glycerol (MRSA) [side 2] = Lipoteichoic acid [side 1] + 20 1,2-diacyl-sn-glycerol 3-phosphate (MRSA) [side 2]
Not balanced or not checked. Transport between compartments.
Compounds:
- 1,2-diacyl-3-O-(beta-D-glucopyranosyl-(1->6)-O-beta-D-glucopyranosyl)-sn-glycerol (MNXM1091754; biggM:3g12dgr_MRSA)
- L-1-phosphatidyl-sn-glycerol (MRSA) (MNXM1093948; biggM:pg_MRSA)
- Lipoteichoic acid (MNXM1092213; biggM:LTA)
- 1,2-diacyl-sn-glycerol 3-phosphate (MRSA) (MNXM1092762; biggM:dag_MRSA)

The same reaction in each source database:
- BiGG: Lipoteichoic acid; 1,2-diacyl-3-O-[6-O-(sn-glycerol phospho)n-(sn-glycerol phospho)-(beta-D-glucopyranosyl-(1->6)-O-beta-D-glucopyranosyl)]-sn-glycerol [w] + 20 1,2-diacyl-sn-glycerol 3-phosphate (MRSA) [cytosol] = 1,2-diacyl-3-O-(beta-D-glucopyranosyl-(1->6)-O-beta-D-glucopyranosyl)-sn-glycerol [w] + 20 L-1-phosphatidyl-sn-glycerol (MRSA) [cytosol]

Names: Lipoteichoic acid synthase

Source identifiers: BiGG LTAS
MetaNetX MNXR159473
